Reaction: ATP + Fructoseglycylglycine <-> ADP + Fructoseglycylglycine 6-phosphate (SABIO-RK)

Bacillus subtilis: Phosphotransferases with an alcohol group as acceptor (EC 2.7.1).
  - Fructoseglycylglycine + ATP => Fructoseglycylglycine 6-phosphate + ADP; recombinant; pH 7.1, 30 °C; concentration(Fructoseglycylglycine) 0.001 M, concentration(ATP) 0.001 M, Vmax 0.0001667 mol s^-1 g^-1, kcat/Km(Fructoseglycylglycine) 830 M^-1 s^-1, Km(Fructoseglycylglycine) 0.006 M, concentration(unknown compound) 0.0008 mg/ml